Curated chemical-gene interactions, Comparative Toxicogenomics Database
Organism: organism not stated

Interactions in context:
- the compound binds to and results in decreased activity of HTR1A protein (PMID 10640309)

Compound: 4-(2'-methoxyphenyl)-1-(2'-(N-(2''-pyridinyl)-4-iodobenzamido)ethyl)piperazine (MeSH C087205)
